# T-box(Ser) - Lactobacillaceae

Organism: Lactobacillaceae
Source: RegPrecise 3
Regulator type: RNA regulatory element
Genomes: Leuconostoc mesenteroides subsp. mesenteroides ATCC 8293 (1 genes); Lactobacillus plantarum WCFS1 (2 genes); Lactobacillus johnsonii NCC 533 (1 genes); Lactobacillus acidophilus NCFM (1 genes); Pediococcus pentosaceus ATCC 25745 (1 genes); Lactobacillus sakei subsp. sakei 23K (1 genes); Lactobacillus delbrueckii subsp. bulgaricus ATCC BAA-365 (1 genes); Lactobacillus casei ATCC 334 (1 genes); Lactobacillus fermentum IFO 3956 (1 genes); Lactobacillus salivarius subsp. salivarius UCC118 (1 genes); Lactobacillus brevis ATCC 367 (1 genes); Lactobacillus helveticus DPC 4571 (1 genes); Lactobacillus reuteri JCM 1112 (1 genes); Lactobacillus rhamnosus GG (1 genes)

Regulated gene orthologs, most conserved first:
- serS (Seryl-tRNA synthetase (EC 6.1.1.11)): 14 of 14 genomes (LEUM_0182, lp_1012, LJ0676, LBA1626, PEPE_1436, LSA1803, LBUL_1748, LSEI_1836, LAF_0066, LSL_0189, LVIS_1710, lhv_1734, LAR_0091, LGG_01893)

Biological process: Amino acid metabolism
Effector: Ser-tRNA
Regulator family: RF00230
